MNXR169841: reaction in the MetaNetX namespace

Reaction: NADH + H(+) + 11-dehydro-thromboxane B2 = thromboxane B2 + NAD(+)
Mass and charge balanced.

The same reaction in each source database:
- Rhea 52312: thromboxane B2 + NAD(+) = 11-dehydro-thromboxane B2 + NADH + H(+)
